Possible Homo sapiens genes, matched automatically to the figure's text: ACE, ACE2, MRAS

Caption: The Renin-Angiotensin System Interaction With COVID-19Normally, angiotensin I (Ang I) is converted to Ang II via angiotensin-converting enzyme (ACE), which could be inhibited by ACE inhibitors. The pro-inflammatory effects of Ang II are mediated through AT1R in several ways: 1) in the zona glomerulosa of the adrenal medulla, it stimulates aldosterone secretion and binding to mineralocorticoid receptors to promote water reabsorption and to increase salt retention; it is inhibited by mineralocorticoid receptor antagonists (MRAs); 2) in the posterior pituitary, Ang II stimulates antidiuretic hormone secretion to promote water retention; and 3) in other tissues, it stimulates pathways responsible for hypertrophy, fibrosis, oxidative stress, and apoptosis. These effects are attenuated by angiotensin receptor blockers (ARBs), which block Ang II binding to AT1R. Ang II can also be converted to angiotensin 1-7 (Ang 1-7) via ACE2, which stimulates the Mas receptor promoting anti-inflammatory benefits. The ACE2/Ang1-7/Mas axis acts as a counter regulatory pathway to the traditional renin-angiotensin system (RAS). AT1R and ACE2 are coupled. Ang II binding to AT1R allows dissociation of ACE2 and subsequent degradation. ARB prevents dissociation of ACE2 and renders it availability for unused Ang II conversion to Ang 1-7. ACE2 has been identified as the targeted receptor for both the severe acute respiratory syndrome coronavirus (SARS-CoV) 2 and SARS-CoV. ACE2 mediates S protein binding that stimulates viral entry into the host cytosol that results in infection and viral replication. Diversion of Ang II towards ACE2 could competitively inhibit viral binding and also counter regulate the adverse effects caused by AT1R and improve outcomes by Mas R−based favorable effects.
Paper: Clinical Implications of SARS-CoV-2 Interaction With Renin Angiotensin System. Agnieszka Brojakowska, et al. J Am Coll Cardiol. 2020 Jun 23;75(24):3085-3095. PMC7161517, F3
Pathway figure: Renin-Angiotensin System Interaction With COVID-19Normally, angiotensin I (Ang I) is converted to Ang II via angiotensin-converting enzyme (ACE), which could be inhibited by ACE inhibitors
